Regulated operon: yttB
Organism: Bacillus subtilis 168
Source: DBTBS 4.1

Genes
Genes Synonyms Direction Genome position Function COG ID
yttB
- 3107232..3108425 COG2814G

Operon evidence: Genome analysis; upstream and downstream gene are on the opposite strand
Reference: Lapidus A, et al. (1997), Genbank AF008220

Promoters

No Data

Terminator

Terminator sequence Absolute position Position from stop codon Free energy [kcal/mol] Downstream of
TAAAAGATCCCGCCGAATGAGCGGGATCTTTCAGCGTGTCGAC
     >>>>>>>>       <<<<<<<<
3107204..3107226
6..28
-15.7
yttB
